desacetoxyvindorosine (cpd33927) in ModelSEED biochemistry

formula C22H29N2O3, charge 1, mass 369.483; SMILES CC[C@]12C=CC[NH+]3CC[C@@]4(c5ccccc5N(C)C4[C@@](O)(C(=O)OC)C1)[C@@H]32; InChIKey VCANAWRETHJMLW-CTILAWNOSA-O

Synonyms: vindolidine

MetaCyc CPD-19897

Formed in:
- S-Adenosyl-L-methionine + (3R)-3-hydroxy-2,3-dihydrotabersonine <=> S-Adenosyl-homocysteine + H+ + desacetoxyvindorosine (rxn40762, EC 2.1.1.99)
Consumed in:
- O2 + 2-Oxoglutarate + desacetoxyvindorosine => CO2 + Succinate + deacetylvindorosine (rxn41690)